Tetradecanoylphorbol Acetate (part 4 of 18)
Homo sapiens, Comparative Toxicogenomics Database, MeSH D013755

- pyrrolidine dithiocarbamic acid inhibits the reaction [[Tetradecanoylphorbol Acetate co-treated with Ionomycin] results in increased expression of EGR2 mRNA] (PMID 15477007)
- [Tetradecanoylphorbol Acetate co-treated with Ionomycin] results in increased expression of EGR2 mRNA (PMID 15477007)
- [Zinc co-treated with Tetradecanoylphorbol Acetate] affects the expression of EGR4 mRNA (PMID 16979875)
- [Dibutyl Phthalate co-treated with Tetradecanoylphorbol Acetate] results in increased expression of EIF2AK2 protein (PMID 30218697)
- [2-(2-amino-3-methoxyphenyl)-4H-1-benzopyran-4-one co-treated with SB 203580] inhibits the reaction [Tetradecanoylphorbol Acetate results in increased phosphorylation of EIF4E protein] (PMID 12781867)
- 2-(2-amino-3-methoxyphenyl)-4H-1-benzopyran-4-one inhibits the reaction [Tetradecanoylphorbol Acetate results in increased phosphorylation of EIF4E protein] (PMID 9545260)
- 2-(2-amino-3-methoxyphenyl)-4H-1-benzopyran-4-one promotes the reaction [SB 203580 inhibits the reaction [Tetradecanoylphorbol Acetate results in increased phosphorylation of EIF4E protein]] (PMID 9545260)
- CGP 57380 inhibits the reaction [Tetradecanoylphorbol Acetate results in increased phosphorylation of EIF4E protein] (PMID 12781867)
- SB 203580 inhibits the reaction [Tetradecanoylphorbol Acetate results in increased phosphorylation of EIF4E protein] (PMID 9545260)
- SB 203580 promotes the reaction [2-(2-amino-3-methoxyphenyl)-4H-1-benzopyran-4-one inhibits the reaction [Tetradecanoylphorbol Acetate results in increased phosphorylation of EIF4E protein]] (PMID 9545260)
- Tetradecanoylphorbol Acetate inhibits the reaction [EIF4EBP1 protein binds to EIF4E protein] (PMID 12781867)
- U 0126 inhibits the reaction [Tetradecanoylphorbol Acetate results in increased phosphorylation of EIF4E protein] (PMID 12781867)
- [2-(2-amino-3-methoxyphenyl)-4H-1-benzopyran-4-one co-treated with SB 203580] inhibits the reaction [Tetradecanoylphorbol Acetate results in increased phosphorylation of EIF4G1 protein] (PMID 12781867)
- 2-(2-amino-3-methoxyphenyl)-4H-1-benzopyran-4-one inhibits the reaction [Tetradecanoylphorbol Acetate results in increased phosphorylation of EIF4G1 protein] (PMID 12781867)
- 2-(4-morpholinyl)-8-phenyl-4H-1-benzopyran-4-one inhibits the reaction [Tetradecanoylphorbol Acetate results in increased phosphorylation of EIF4G1 protein] (PMID 12781867)
- U 0126 inhibits the reaction [Tetradecanoylphorbol Acetate results in increased phosphorylation of EIF4G1 protein] (PMID 12781867)
- [Zinc co-treated with Tetradecanoylphorbol Acetate] affects the expression of EIF5 mRNA (PMID 16979875)
- [Glucose deficiency co-treated with Tetradecanoylphorbol Acetate] affects the localization of ENDOG protein (PMID 17309078)
- Arsenicals promotes the reaction [Tetradecanoylphorbol Acetate promotes the reaction [NFE2L2 protein binds to EP300 protein]] (PMID 24632381)
- Tetradecanoylphorbol Acetate promotes the reaction [NFE2L2 protein binds to EP300 protein] (PMID 24632381)
- PIN1 protein promotes the reaction [Tetradecanoylphorbol Acetate results in increased expression of ERBB2 protein] (PMID 20479004)
- bisindolylmaleimide I inhibits the reaction [Tetradecanoylphorbol Acetate results in increased cleavage of ERBB4 protein] (PMID 9685416)
- Plant Extracts inhibits the reaction [Tetradecanoylphorbol Acetate results in increased expression of ESR1 mRNA] (PMID 20559769)
- Plant Extracts promotes the reaction [Tamoxifen inhibits the reaction [Tetradecanoylphorbol Acetate results in increased expression of ESR1 mRNA]] (PMID 20559769)
- Tamoxifen inhibits the reaction [Tetradecanoylphorbol Acetate results in increased expression of ESR1 mRNA] (PMID 20559769)
- Ethinyl Estradiol inhibits the reaction [Tetradecanoylphorbol Acetate results in decreased expression of ESR2 protein] (PMID 10633228)
- Plant Extracts inhibits the reaction [Tetradecanoylphorbol Acetate results in increased expression of ESR2 mRNA] (PMID 20559769)
- Plant Extracts promotes the reaction [Tamoxifen inhibits the reaction [Tetradecanoylphorbol Acetate results in increased expression of ESR2 mRNA]] (PMID 20559769)
- Tamoxifen inhibits the reaction [Tetradecanoylphorbol Acetate results in increased expression of ESR2 mRNA] (PMID 20559769)
- Tetradecanoylphorbol Acetate inhibits the reaction [F2 protein results in increased uptake of Manganese] (PMID 2125206)
- ochratoxin A inhibits the reaction [Tetradecanoylphorbol Acetate results in increased expression of F3 protein] (PMID 18289624)
- Resveratrol inhibits the reaction [Tetradecanoylphorbol Acetate results in increased activity of and results in increased expression of F3 protein] (PMID 9974427)
- Resveratrol inhibits the reaction [Tetradecanoylphorbol Acetate results in increased expression of F3 mRNA] (PMID 9974427)
- Tetradecanoylphorbol Acetate results in increased activity of and results in increased expression of F3 protein (PMID 9974427)
- [2-acetyltributylcitrate co-treated with Tetradecanoylphorbol Acetate] results in increased expression of FABP4 mRNA (PMID 37055963)
- [Dibutyl Phthalate co-treated with Tetradecanoylphorbol Acetate] results in increased expression of FABP4 protein (PMID 30218697)
- fulvic acid inhibits the reaction [[Tetradecanoylphorbol Acetate co-treated with Calcimycin] results in increased expression of FAS mRNA] (PMID 21331654)
- [Tetradecanoylphorbol Acetate co-treated with Calcimycin] results in increased expression of FAS mRNA (PMID 21331654)
- Tamoxifen inhibits the reaction [[Tetradecanoylphorbol Acetate co-treated with Ionomycin co-treated with Estradiol] results in decreased expression of FASLG mRNA] (PMID 20529085)
- [Tetradecanoylphorbol Acetate co-treated with Ionomycin co-treated with Estradiol] results in decreased expression of FASLG mRNA (PMID 20529085)
- [Tetradecanoylphorbol Acetate co-treated with Ionomycin co-treated with Estradiol] results in decreased expression of FASLG protein (PMID 20529085)
- [Tetradecanoylphorbol Acetate co-treated with Ionomycin co-treated with Testosterone] results in increased expression of FASLG mRNA (PMID 20529085)
- [Tetradecanoylphorbol Acetate co-treated with Ionomycin co-treated with Testosterone] results in increased expression of FASLG protein (PMID 20529085)
- [Zinc co-treated with Tetradecanoylphorbol Acetate] affects the expression of FGF16 mRNA (PMID 16979875)
- Resveratrol inhibits the reaction [Tetradecanoylphorbol Acetate results in increased secretion of FLT1 protein] (PMID 22197494)
- fulvic acid inhibits the reaction [[Tetradecanoylphorbol Acetate co-treated with Calcimycin] results in increased expression of FLT3 mRNA] (PMID 21331654)
- [Tetradecanoylphorbol Acetate co-treated with Calcimycin] results in increased expression of FLT3 mRNA (PMID 21331654)
- [Zinc co-treated with Tetradecanoylphorbol Acetate] affects the expression of FMO5 mRNA (PMID 16979875)
- 6-hydroxy-2,5,7,8-tetramethylchroman-2-carboxylic acid inhibits the reaction [Tetradecanoylphorbol Acetate results in increased secretion of FN1 protein] (PMID 15086456)
- Atrazine inhibits the reaction [Tetradecanoylphorbol Acetate results in increased expression of FN1 mRNA] (PMID 24211529)
- calphostin C inhibits the reaction [Tetradecanoylphorbol Acetate results in increased secretion of FN1 protein] (PMID 15086456)
- [Zinc co-treated with Tetradecanoylphorbol Acetate] affects the expression of FN1 mRNA (PMID 16979875)
- 1,2-bis(2-aminophenoxy)ethane N,N,N',N'-tetraacetic acid acetoxymethyl ester inhibits the reaction [Tetradecanoylphorbol Acetate affects the localization of FOS protein] (PMID 20590612)
- 2-(2-amino-3-methoxyphenyl)-4H-1-benzopyran-4-one inhibits the reaction [Tetradecanoylphorbol Acetate results in increased expression of FOS protein] (PMID 25656647)
- 3-caffeoyl-4-dihydrocaffeoylquinic acid inhibits the reaction [Tetradecanoylphorbol Acetate affects the localization of FOS protein] (PMID 20599481)
- Apigenin inhibits the reaction [Tetradecanoylphorbol Acetate results in increased expression of and results in increased activity of FOS protein] (PMID 22634262)
- ascofuranone inhibits the reaction [Tetradecanoylphorbol Acetate results in increased expression of FOS protein] (PMID 17114644)
- bathocuproine sulfonate inhibits the reaction [pyrrolidine dithiocarbamic acid inhibits the reaction [[Tetradecanoylphorbol Acetate co-treated with Ionomycin] results in increased expression of FOS protein]] (PMID 15477007)
- Benzofurans analog inhibits the reaction [Tetradecanoylphorbol Acetate results in increased expression of FOS protein] (PMID 30696844)
- Bezafibrate inhibits the reaction [Tetradecanoylphorbol Acetate promotes the reaction [[FOS protein binds to JUN protein modified form] which binds to SPP1 promoter]] (PMID 17360982)
- Bezafibrate inhibits the reaction [Tetradecanoylphorbol Acetate results in increased expression of FOS mRNA] (PMID 17360982)
- Bezafibrate inhibits the reaction [Tetradecanoylphorbol Acetate results in increased expression of FOS protein] (PMID 17360982)
- Capsaicin inhibits the reaction [[Tetradecanoylphorbol Acetate co-treated with Ionomycin] results in increased expression of FOS protein] (PMID 9580328)
- [FOS protein co-treated with JUN protein] inhibits the reaction [pirinixic acid inhibits the reaction [Tetradecanoylphorbol Acetate results in increased expression of SPP1 protein]] (PMID 17360982)
- Glucosamine analog inhibits the reaction [Tetradecanoylphorbol Acetate results in increased expression of FOS protein] (PMID 19375915)
- [Lipopolysaccharides co-treated with Tetradecanoylphorbol Acetate] results in increased expression of FOS mRNA (PMID 9122163)
- Manganese promotes the reaction [Tetradecanoylphorbol Acetate results in increased activity of [JUN protein binds to FOS protein]] (PMID 22561169)
- Manganese promotes the reaction [Tetradecanoylphorbol Acetate results in increased expression of FOS protein] (PMID 22561169)
- Metformin inhibits the reaction [Tetradecanoylphorbol Acetate affects the localization of FOS protein] (PMID 20590612)
- piperine inhibits the reaction [Tetradecanoylphorbol Acetate affects the localization of FOS protein] (PMID 21354279)
- pirinixic acid inhibits the reaction [Tetradecanoylphorbol Acetate promotes the reaction [[FOS protein binds to JUN protein modified form] which binds to SPP1 promoter]] (PMID 17360982)
- pirinixic acid inhibits the reaction [Tetradecanoylphorbol Acetate results in increased expression of FOS mRNA] (PMID 17360982)
- pirinixic acid inhibits the reaction [Tetradecanoylphorbol Acetate results in increased expression of FOS protein] (PMID 17360982)
- Plant Extracts inhibits the reaction [Tetradecanoylphorbol Acetate results in increased expression of and results in increased activity of FOS protein] (PMID 22634262)
- pyrrolidine dithiocarbamic acid inhibits the reaction [[Tetradecanoylphorbol Acetate co-treated with Ionomycin] results in increased expression of FOS protein] (PMID 15477007)
- rottlerin inhibits the reaction [Tetradecanoylphorbol Acetate affects the localization of FOS protein] (PMID 20599481)
- [Tetradecanoylphorbol Acetate co-treated with Ionomycin] results in increased expression of FOS protein (PMID 15477007, 9580328)
- Tetradecanoylphorbol Acetate promotes the reaction [[FOS protein binds to JUN protein modified form] which binds to SPP1 promoter] (PMID 17360982)
- Tetradecanoylphorbol Acetate results in increased activity of [JUN protein binds to FOS protein] (PMID 16116958, 22561169)
- Tetradecanoylphorbol Acetate results in increased expression of and results in increased activity of FOS protein (PMID 22634262)
- W 7 inhibits the reaction [Tetradecanoylphorbol Acetate affects the localization of FOS protein] (PMID 20590612)
- benzyloxycarbonylleucyl-leucyl-leucine aldehyde inhibits the reaction [Curcumin inhibits the reaction [Tetradecanoylphorbol Acetate results in increased expression of FOSL1 protein]] (PMID 17148446)
- Curcumin inhibits the reaction [Tetradecanoylphorbol Acetate promotes the reaction [FOSL1 protein binds to JUNB protein]] (PMID 17148446)
- Curcumin inhibits the reaction [Tetradecanoylphorbol Acetate results in increased expression of FOSL1 protein] (PMID 17148446)
- [Lipopolysaccharides co-treated with Tetradecanoylphorbol Acetate] results in increased expression of FOSL1 mRNA (PMID 9122163)
- Tetradecanoylphorbol Acetate promotes the reaction [FOSL1 protein binds to JUNB protein] (PMID 17148446)
- Curcumin inhibits the reaction [Tetradecanoylphorbol Acetate results in increased expression of FOSL2 protein] (PMID 17148446)
- pyrrolidine dithiocarbamic acid inhibits the reaction [[Tetradecanoylphorbol Acetate co-treated with Ionomycin] results in increased expression of FOSL2 mRNA] (PMID 15477007)
- [Tetradecanoylphorbol Acetate co-treated with Ionomycin] results in increased expression of FOSL2 mRNA (PMID 15477007)
- [Zinc co-treated with Tetradecanoylphorbol Acetate] affects the expression of FOSL2 mRNA (PMID 16979875)
- FOXO3 protein affects the reaction [Tetradecanoylphorbol Acetate results in increased expression of SOD2] (PMID 21705328)
- [bathocuproine sulfonate co-treated with pyrrolidine dithiocarbamic acid] inhibits the reaction [[Tetradecanoylphorbol Acetate co-treated with Ionomycin] results in decreased expression of FYB1 mRNA] (PMID 15477007)
- pyrrolidine dithiocarbamic acid inhibits the reaction [[Tetradecanoylphorbol Acetate co-treated with Ionomycin] results in decreased expression of FYB1 mRNA] (PMID 15477007)
- [Tetradecanoylphorbol Acetate co-treated with Ionomycin] results in decreased expression of FYB1 mRNA (PMID 15477007)
- Tetradecanoylphorbol Acetate promotes the reaction [GATA1 protein binds to GSTP1 promoter] (PMID 14623254)
- tellimagrandin I promotes the reaction [Tetradecanoylphorbol Acetate results in increased expression of GATA2 mRNA] (PMID 14757314)
- GBA1 mutant form promotes the reaction [Tetradecanoylphorbol Acetate results in increased expression of IL6 protein] (PMID 24951586)
- fulvic acid inhibits the reaction [[Tetradecanoylphorbol Acetate co-treated with Calcimycin] results in increased expression of GBP3 mRNA] (PMID 21331654)
- [Tetradecanoylphorbol Acetate co-treated with Calcimycin] results in increased expression of GBP3 mRNA (PMID 21331654)
- [Tetradecanoylphorbol Acetate co-treated with Rosuvastatin Calcium] results in increased expression of GCLC mRNA (PMID 18154958)
- 2-tert-butylhydroquinone promotes the reaction [Tetradecanoylphorbol Acetate results in increased expression of GCLM mRNA] (PMID 24632381)
- Arsenicals promotes the reaction [Tetradecanoylphorbol Acetate results in increased expression of GCLM mRNA] (PMID 24632381)
- [Zinc co-treated with Tetradecanoylphorbol Acetate] affects the expression of GDF10 mRNA (PMID 16979875)
- [Dibutyl Phthalate co-treated with Tetradecanoylphorbol Acetate] results in decreased expression of GDF15 protein (PMID 30218697)
- [SB 203580 co-treated with 1-(5-Isoquinolinesulfonyl)-2-Methylpiperazine] inhibits the reaction [Tetradecanoylphorbol Acetate results in increased expression of GDF15 protein] (PMID 23996089)
- [bathocuproine sulfonate co-treated with pyrrolidine dithiocarbamic acid] inhibits the reaction [[Tetradecanoylphorbol Acetate co-treated with Ionomycin] results in decreased expression of GFRA2 mRNA] (PMID 15477007)
- pyrrolidine dithiocarbamic acid inhibits the reaction [[Tetradecanoylphorbol Acetate co-treated with Ionomycin] results in decreased expression of GFRA2 mRNA] (PMID 15477007)
- [Tetradecanoylphorbol Acetate co-treated with Ionomycin] results in decreased expression of GFRA2 mRNA (PMID 15477007)
- Ethinyl Estradiol inhibits the reaction [Tetradecanoylphorbol Acetate results in increased expression of GJA1 protein] (PMID 10633228)
- [bathocuproine sulfonate co-treated with pyrrolidine dithiocarbamic acid] inhibits the reaction [[Tetradecanoylphorbol Acetate co-treated with Ionomycin] results in decreased expression of GNLY mRNA] (PMID 15477007)
- pyrrolidine dithiocarbamic acid inhibits the reaction [[Tetradecanoylphorbol Acetate co-treated with Ionomycin] results in decreased expression of GNLY mRNA] (PMID 15477007)
- [Tetradecanoylphorbol Acetate co-treated with Ionomycin] results in decreased expression of GNLY mRNA (PMID 15477007)
- [Zinc co-treated with Tetradecanoylphorbol Acetate] affects the expression of GNRHR mRNA (PMID 16979875)
- 10-(4'-(N-diethylamino)butyl)-2-chlorophenoxazine inhibits the reaction [Tetradecanoylphorbol Acetate results in increased expression of GP1BA protein] (PMID 20523355)
- U 0126 inhibits the reaction [Tetradecanoylphorbol Acetate results in increased expression of GP1BA protein] (PMID 20523355)
- Tetradecanoylphorbol Acetate inhibits the reaction [GRP protein modified form results in increased chemical synthesis of Inositol Phosphates] (PMID 18313772)
- beta-lapachone inhibits the reaction [Tetradecanoylphorbol Acetate results in increased expression of GSTP1 mRNA] (PMID 15313406)
- Capsaicin inhibits the reaction [Tetradecanoylphorbol Acetate results in increased expression of GSTP1 mRNA] (PMID 15313406)
- Emodin inhibits the reaction [Tetradecanoylphorbol Acetate results in increased expression of GSTP1 mRNA] (PMID 15313406)
- sanguinarine inhibits the reaction [Tetradecanoylphorbol Acetate results in increased expression of GSTP1 mRNA] (PMID 15313406)
- 10-(4'-(N-diethylamino)butyl)-2-chlorophenoxazine inhibits the reaction [Tetradecanoylphorbol Acetate results in decreased expression of GYPA protein] (PMID 20523355)
- 2-(4-morpholinyl)-8-phenyl-4H-1-benzopyran-4-one inhibits the reaction [Tetradecanoylphorbol Acetate results in decreased expression of GYPA protein] (PMID 20523355)
- 6-hydroxy-2,5,7,8-tetramethylchroman-2-carboxylic acid inhibits the reaction [Tetradecanoylphorbol Acetate results in decreased expression of GYPA protein] (PMID 20523355)
- acetovanillone inhibits the reaction [Tetradecanoylphorbol Acetate results in decreased expression of GYPA protein] (PMID 20523355)
- Acetylcysteine inhibits the reaction [Tetradecanoylphorbol Acetate results in decreased expression of GYPA protein] (PMID 20523355)
- alpha-cyano-(3,4-dihydroxy)-N-benzylcinnamide inhibits the reaction [Tetradecanoylphorbol Acetate results in decreased expression of GYPA protein] (PMID 20523355)
- chebulinic acid inhibits the reaction [Tetradecanoylphorbol Acetate results in increased expression of GYPA protein] (PMID 14769215)
- diphenyleneiodonium inhibits the reaction [Tetradecanoylphorbol Acetate results in decreased expression of GYPA protein] (PMID 20523355)
- pyrazolanthrone inhibits the reaction [Tetradecanoylphorbol Acetate results in decreased expression of GYPA protein] (PMID 20523355)
- Quercetin inhibits the reaction [Tetradecanoylphorbol Acetate results in decreased expression of GYPA protein] (PMID 20523355)
- U 0126 inhibits the reaction [Tetradecanoylphorbol Acetate results in decreased expression of GYPA protein] (PMID 20523355)
- [bathocuproine sulfonate co-treated with pyrrolidine dithiocarbamic acid] inhibits the reaction [[Tetradecanoylphorbol Acetate co-treated with Ionomycin] results in increased expression of HADHA mRNA] (PMID 15477007)
- [Tetradecanoylphorbol Acetate co-treated with Ionomycin] results in increased expression of HADHA mRNA (PMID 15477007)
- pyrrolidine dithiocarbamic acid inhibits the reaction [[Tetradecanoylphorbol Acetate co-treated with Ionomycin] results in decreased expression of HARS1 mRNA] (PMID 15477007)
- [Tetradecanoylphorbol Acetate co-treated with Ionomycin] results in decreased expression of HARS1 mRNA (PMID 15477007)
- [Zinc co-treated with Tetradecanoylphorbol Acetate] affects the expression of HBEGF mRNA (PMID 16979875)
- [bathocuproine sulfonate co-treated with pyrrolidine dithiocarbamic acid] inhibits the reaction [[Tetradecanoylphorbol Acetate co-treated with Ionomycin] results in increased expression of HCK mRNA] (PMID 15477007)
- [Tetradecanoylphorbol Acetate co-treated with Ionomycin] results in increased expression of HCK mRNA (PMID 15477007)
- [Tetradecanoylphorbol Acetate co-treated with Calcimycin] inhibits the reaction [semaglutide inhibits the reaction [Lipopolysaccharides results in increased expression of HDAC5 protein]] (PMID 36075570)
- atractylon inhibits the reaction [[Tetradecanoylphorbol Acetate co-treated with Calcimycin] results in increased expression of and results in increased activity of HDC protein] (PMID 27553716)
- Dexamethasone inhibits the reaction [[Tetradecanoylphorbol Acetate co-treated with Calcimycin] results in increased expression of and results in increased activity of HDC protein] (PMID 27553716)
- pyeongwee-san extract inhibits the reaction [[Tetradecanoylphorbol Acetate co-treated with Calcimycin] results in increased expression of and results in increased activity of HDC protein] (PMID 27553716)
- [Tetradecanoylphorbol Acetate co-treated with Calcimycin] results in increased expression of and results in increased activity of HDC protein (PMID 27553716)
- Dexamethasone inhibits the reaction [Tetradecanoylphorbol Acetate results in increased expression of HGF protein] (PMID 15802798)
- TGFB1 inhibits the reaction [Tetradecanoylphorbol Acetate results in increased expression of HGF protein] (PMID 15802798)
- Ursodeoxycholic Acid inhibits the reaction [Tetradecanoylphorbol Acetate results in increased expression of HGF mRNA] (PMID 15802798)
- Ursodeoxycholic Acid inhibits the reaction [Tetradecanoylphorbol Acetate results in increased expression of HGF protein] (PMID 15802798)
- 2-(2-amino-3-methoxyphenyl)-4H-1-benzopyran-4-one inhibits the reaction [Tetradecanoylphorbol Acetate results in increased expression of HIF1A protein alternative form] (PMID 14695184)
- Dithiothreitol inhibits the reaction [Tetradecanoylphorbol Acetate results in increased expression of HIF1A protein alternative form] (PMID 14695184)
- Tetradecanoylphorbol Acetate inhibits the reaction [Oxygen deficiency results in increased expression of HIF1A mRNA] (PMID 11424089)
- pyrrolidine dithiocarbamic acid inhibits the reaction [[Tetradecanoylphorbol Acetate co-treated with Ionomycin] results in decreased expression of HMGB1 mRNA] (PMID 15477007)
- [Tetradecanoylphorbol Acetate co-treated with Ionomycin] results in decreased expression of HMGB1 mRNA (PMID 15477007)
- Arsenicals promotes the reaction [Tetradecanoylphorbol Acetate results in increased expression of HMOX1 mRNA] (PMID 24632381)
- HMOX1 protein affects the reaction [Docosahexaenoic Acids inhibits the reaction [Tetradecanoylphorbol Acetate results in increased expression of and results in increased activity of MMP9 protein]] (PMID 23288142)
- [indirubin-3'-monoxime co-treated with Tetradecanoylphorbol Acetate] results in decreased expression of HMOX1 mRNA (PMID 18958680)
- Indomethacin promotes the reaction [Tetradecanoylphorbol Acetate results in increased expression of HPGD mRNA] (PMID 11237475)
- Tetradecanoylphorbol Acetate inhibits the reaction [Dexamethasone results in increased expression of and results in increased activity of HPGD protein] (PMID 15680906)
- [Tetradecanoylphorbol Acetate co-treated with Arsenic Trioxide] results in increased expression of HRAS mRNA (PMID 18922899)
- Quercetin inhibits the reaction [Tetradecanoylphorbol Acetate results in increased expression of HRH1 mRNA] (PMID 23333628)
- [indirubin-3'-monoxime co-treated with Tetradecanoylphorbol Acetate co-treated with Lipopolysaccharides] results in decreased expression of HSPA2 mRNA (PMID 18958680)
- [indirubin-3'-monoxime co-treated with Tetradecanoylphorbol Acetate] results in decreased expression of HSPA2 mRNA (PMID 18958680)
- [2-butenal co-treated with Tetradecanoylphorbol Acetate] results in increased expression of HSPA6 mRNA (PMID 24849683)
- [indirubin-3'-monoxime co-treated with Tetradecanoylphorbol Acetate] results in decreased expression of HSPA6 mRNA (PMID 18958680)
- bathocuproine sulfonate inhibits the reaction [pyrrolidine dithiocarbamic acid promotes the reaction [[Tetradecanoylphorbol Acetate co-treated with Ionomycin] results in increased expression of HSPA8 mRNA]] (PMID 15477007)
- pyrrolidine dithiocarbamic acid promotes the reaction [[Tetradecanoylphorbol Acetate co-treated with Ionomycin] results in increased expression of HSPA8 mRNA] (PMID 15477007)
- [indirubin-3'-monoxime co-treated with Tetradecanoylphorbol Acetate] results in decreased expression of HSPA9 mRNA (PMID 18958680)
- [Zinc co-treated with Tetradecanoylphorbol Acetate] affects the expression of IBSP mRNA (PMID 16979875)
- 1-(5-Isoquinolinesulfonyl)-2-Methylpiperazine inhibits the reaction [Tetradecanoylphorbol Acetate promotes the reaction [Buthionine Sulfoximine results in increased expression of ICAM1 protein]] (PMID 11164475)
- 1-(5-Isoquinolinesulfonyl)-2-Methylpiperazine inhibits the reaction [Tetradecanoylphorbol Acetate results in increased expression of ICAM1 protein] (PMID 11164475)
- [Dibutyl Phthalate co-treated with Tetradecanoylphorbol Acetate] results in decreased expression of ICAM1 protein (PMID 30218697)
- Quercetin inhibits the reaction [Tetradecanoylphorbol Acetate results in increased expression of ICAM1 mRNA] (PMID 10484327)
- Quercetin inhibits the reaction [Tetradecanoylphorbol Acetate results in increased expression of ICAM1 protein] (PMID 10484327)
- Tetradecanoylphorbol Acetate promotes the reaction [Buthionine Sulfoximine results in increased expression of ICAM1 protein] (PMID 11164475)
- Tetradecanoylphorbol Acetate promotes the reaction [Lipopolysaccharides results in increased expression of ICAM1 mRNA] (PMID 20920494)
- Tetradecanoylphorbol Acetate promotes the reaction [Lipopolysaccharides results in increased expression of ICAM1 protein] (PMID 20920494)
- [2,4-diaminotoluene co-treated with Ionomycin co-treated with Tetradecanoylphorbol Acetate] results in increased expression of IFNG mRNA (PMID 29594315)
- [2-anthramine co-treated with Ionomycin co-treated with Tetradecanoylphorbol Acetate] results in decreased expression of IFNG mRNA (PMID 29594315)
- 2-hydroxy-4-(2,2,3,3,3-pentafluoropropoxy)benzoic acid inhibits the reaction [[Tetradecanoylphorbol Acetate co-treated with Ionomycin] results in increased expression of IFNG mRNA] (PMID 17475810)
- [4-nitroaniline co-treated with Ionomycin co-treated with Tetradecanoylphorbol Acetate] results in decreased expression of IFNG mRNA (PMID 29594315)
- [Acetaminophen co-treated with Ionomycin co-treated with Tetradecanoylphorbol Acetate] results in increased expression of IFNG mRNA (PMID 29594315)
- [Aluminum Chloride co-treated with Ionomycin co-treated with Tetradecanoylphorbol Acetate] results in decreased expression of IFNG mRNA (PMID 29594315)
- Amiodarone inhibits the reaction [[Ionomycin co-treated with Tetradecanoylphorbol Acetate] results in increased expression of IFNG protein] (PMID 25073960)
- [Amphotericin B co-treated with Ionomycin co-treated with Tetradecanoylphorbol Acetate] results in decreased expression of IFNG mRNA (PMID 29594315)
- Aspirin inhibits the reaction [[Tetradecanoylphorbol Acetate co-treated with Ionomycin] results in increased secretion of IFNG protein] (PMID 15379866)
- [Azathioprine co-treated with Ionomycin co-treated with Tetradecanoylphorbol Acetate] results in increased expression of IFNG mRNA (PMID 29594315)
- [Benzethonium co-treated with Ionomycin co-treated with Tetradecanoylphorbol Acetate] results in decreased expression of IFNG mRNA (PMID 29594315)
- [Calcimycin co-treated with Tetradecanoylphorbol Acetate] results in increased expression of IFNG protein (PMID 14994387)
- [Chloroquine co-treated with Ionomycin co-treated with Tetradecanoylphorbol Acetate] results in decreased expression of IFNG mRNA (PMID 29594315)
- [Chlorpromazine co-treated with Ionomycin co-treated with Tetradecanoylphorbol Acetate] results in decreased expression of IFNG mRNA (PMID 29594315)
- [Cisplatin co-treated with Ionomycin co-treated with Tetradecanoylphorbol Acetate] results in decreased expression of IFNG mRNA (PMID 29594315)
- [citral co-treated with Ionomycin co-treated with Tetradecanoylphorbol Acetate] results in decreased expression of IFNG mRNA (PMID 29594315)
- [cobaltous chloride co-treated with Ionomycin co-treated with Tetradecanoylphorbol Acetate] results in decreased expression of IFNG mRNA (PMID 29594315)
- [Colchicine co-treated with Ionomycin co-treated with Tetradecanoylphorbol Acetate] results in increased expression of IFNG mRNA (PMID 29594315)
- [Cyclophosphamide co-treated with Ionomycin co-treated with Tetradecanoylphorbol Acetate] results in increased expression of IFNG mRNA (PMID 29594315)
- [Cyclosporine co-treated with Ionomycin co-treated with Tetradecanoylphorbol Acetate] results in decreased expression of IFNG mRNA (PMID 29594315)
- Cyclosporine inhibits the reaction [[Tetradecanoylphorbol Acetate co-treated with Calcimycin] results in increased expression of IFNG protein] (PMID 1371491)
- Cyclosporine inhibits the reaction [[Tetradecanoylphorbol Acetate co-treated with Ionomycin] results in increased expression of IFNG mRNA] (PMID 17475810)
- Cyclosporine inhibits the reaction [Tetradecanoylphorbol Acetate results in increased expression of IFNG mRNA] (PMID 24603311)
- cyfluthrin inhibits the reaction [Tetradecanoylphorbol Acetate results in increased secretion of IFNG protein] (PMID 12755381)
